Curated chemical-gene interactions, Comparative Toxicogenomics Database
Organism: Mus musculus

Interactions in context:
- the compound inhibits the reaction [Lipopolysaccharides results in increased expression of IL6 mRNA] (PMID 23348408)
- the compound inhibits the reaction [Lipopolysaccharides results in increased expression of IL6 protein] (PMID 23348408)
- the compound inhibits the reaction [Lipopolysaccharides results in increased expression of MAPK1 protein modified form] (PMID 23348408)
- the compound inhibits the reaction [TNF protein results in increased expression of MAPK1 protein modified form] (PMID 23348408)
- the compound inhibits the reaction [Lipopolysaccharides results in increased expression of MAPK3 protein modified form] (PMID 23348408)
- the compound inhibits the reaction [TNF protein results in increased expression of MAPK3 protein modified form] (PMID 23348408)
- the compound inhibits the reaction [Lipopolysaccharides results in increased degradation of NFKBIA protein] (PMID 23348408)
- the compound inhibits the reaction [Lipopolysaccharides results in increased expression of NOS2 mRNA] (PMID 23348408)
- the compound inhibits the reaction [Lipopolysaccharides results in increased expression of NOS2 protein] (PMID 23348408)
- the compound inhibits the reaction [Lipopolysaccharides affects the localization of RELA protein] (PMID 23348408)

Effects on cell and tissue processes:
- the compound inhibits the reaction [Lipopolysaccharides affects positive regulation of ERK1 and ERK2 cascade], in Macrophages, Cell Line (PMID 23348408)
- the compound inhibits the reaction [Lipopolysaccharides affects positive regulation of inflammatory response], in Macrophages, Cell Line (PMID 23348408)
- the compound inhibits the reaction [Lipopolysaccharides affects positive regulation of interleukin-6 production], in Macrophages, Cell Line (PMID 23348408)
- the compound inhibits the reaction [Lipopolysaccharides affects positive regulation of NF-kappaB transcription factor activity], in Macrophages, Cell Line (PMID 23348408)
- the compound inhibits the reaction [Lipopolysaccharides affects positive regulation of NIK/NF-kappaB signaling], in Macrophages, Cell Line (PMID 23348408)

Compound: patchouli alcohol (MeSH C052983)
